MNXR164506: reaction in the MetaNetX namespace

Reaction: an [RNA]-3'-uridine-2',3'-cyclophosphate + a 3'-half-tRNA molecule with a 5'-OH end = an [RNA] containing uridine
Not balanced or not checked.
Compounds:
- an [RNA]-3'-uridine-2',3'-cyclophosphate (MNXM1100996; metacycM:RNA-3-Uridine-23-Cyclophosphate), C9H9N2O11P2*, charge -2, SMILES [*]OP(=O)([O-])OC[C@H]1O[C@@H](N2C=CC(=O)NC2=O)[C@@H]2OP(=O)([O-])O[C@@H]21
- a 3'-half-tRNA molecule with a 5'-OH end (MNXM729271; metacycM:Pre-tRNA-3-prime-half-molecules), C5H8O7P*2, charge -1, SMILES [*]OP(=O)([O-])O[C@H]1[C@@H](O)[C@H]([*])O[C@@H]1CO
- an [RNA] containing uridine (MNXM744036; metacycM:RNA-Containing-Uridine), C14H17N2O18P3*3, charge -3, SMILES [*]OP(=O)([O-])OC[C@H]1O[C@@H](N2C=CC(=O)NC2=O)[C@H](O)[C@@H]1OP(=O)([O-])OC[C@H]1O[C@@H]([*])[C@H](O)[C@@H]1OP(=O)([O-])O[*]

The same reaction in each source database:
- MetaCyc RXN-19936: an [RNA] containing uridine => an [RNA]-3'-uridine-2',3'-cyclophosphate + a 5'-hydroxy-ribonucleotide-3'-[RNA]
